Cadherin-1 (gene CDH1, UniProt Q6R8F2, BMDBP02736)

Organism: Bos taurus
Type: enzyme
General function: Involved in calcium ion binding
Specific function: Cadherins are calcium-dependent cell adhesion proteins. They preferentially interact with themselves in a homophilic manner in connecting cells; cadherins may thus contribute to the sorting of heterogeneous cell types. CDH1 is involved in mechanisms regulating cell-cell adhesions, mobility and proliferation of epithelial cells. Has a potent invasive suppressor role. It is a ligand for integrin alpha-E/beta-7.; FUNCTION: E-Cad/CTF2 promotes non-amyloidogenic degradation of Abeta precursors. Has a strong inhibitory effect on APP C99 and C83 production (By similarity).

Associated metabolites
Calcium